Reactions recorded in ECMDB (Escherichia coli K-12 MG1655)

an electron-transfer-related quinone + D-Lactic acid => an electron-transfer-related quinol + Pyruvic acid
NAD + D-Lactic acid <= Hydrogen ion + NADH + Pyruvic acid
Dihydrofolic acid + Hydrogen ion + NADPH <=> NADP + Tetrahydrofolic acid (R00939; PMID 22102590, 21988831)
all-trans-octaprenyl diphosphate + 1,4-Dihydroxy-2-naphthoic acid + Hydrogen ion => 2-Demethylmenaquinol 8 + Pyrophosphate + Carbon dioxide
DNAn + (deoxynucleotides)(m) + NAD => (deoxynucleotides)(m) + Nicotinamide ribotide + Adenosine monophosphate
D-Serine => Hydrogen ion + Pyruvic acid + Ammonia (R00221; PMID 22102590)
4,6-Dideoxy-4-oxo-dTDP-D-glucose <=> dTDP-4-dehydro-6-deoxy-β-L-mannose
NADP + Deoxythymidine diphosphate-L-rhamnose <=> Hydrogen ion + NADPH + dTDP-4-dehydro-6-deoxy-β-L-mannose
5-Thymidylic acid + Adenosine triphosphate => dTDP + ADP
Fumaric acid + Water <=> L-Malic acid (R01082; PMID 22102590, 21988831)
Deoxyuridine triphosphate + Water => Hydrogen ion + dUMP + Pyrophosphate
a (3S)-3-hydroxyacyl-CoA <= a trans-2-enoyl-CoA + Water
4-Phospho-D-erythronate + NAD => Hydrogen ion + 2-Oxo-3-hydroxy-4-phosphobutanoic acid + NADH
L-Cystathionine + Water => L-Homocysteine + Ammonium + Pyruvic acid (PMID 21988831)
Fructose 1,6-bisphosphate + Water => Fructose 6-phosphate + Phosphate
Adenosine triphosphate + 5'-Phosphoribosyl-N-formylglycineamide + L-Glutamine + Water => Hydrogen ion + ADP + Phosphate + Phosphoribosylformylglycineamidine + L-Glutamate
NAD(P)+ + FMNH <=> NAD(P)H + Flavin Mononucleotide + Hydrogen ion
a tetrahydrofolate-glutamate + L-Glutamate + Adenosine triphosphate => a tetrahydrofolate-glutamate + Phosphate + ADP
an N10-formyl-tetrahydrofolate + L-Glutamate + Adenosine triphosphate => an N10-formyl-tetrahydrofolate + ADP + Phosphate
Geranyl-PP + Isopentenyl pyrophosphate => Farnesyl pyrophosphate + Pyrophosphate
Undecaprenyl phosphate + dTDP-4-Acetamido-4,6-dideoxy-D-galactose => Hydrogen ion + undecaprenyl N-acetyl-glucosaminyl-N-acetyl-mannosaminuronate-4-acetamido-4,6-dideoxy-D-galactose pyrophosphate + dTDP
L-Fuculose + Adenosine triphosphate => Hydrogen ion + L-Fuculose 1-phosphate + ADP
Oxoglutaric acid + gamma-Aminobutyric acid <=> L-Glutamate + Succinic acid semialdehyde
D-Galactose + Adenosine triphosphate => Hydrogen ion + Galactose 1-phosphate + ADP (R01092)
D-Galactonate => Water + 2-Dehydro-3-deoxy-D-galactonate
Uridine diphosphategalactose <=> UDP-D-Galacto-1,4-furanose
Adenosine triphosphate + Pyridoxal <=> ADP + Hydrogen ion + Pyridoxal 5'-phosphate (R00174; PMID 22102590, 21988831)
Adenosine triphosphate + Guanosine diphosphate => Adenosine monophosphate + Guanosine 3',5'-bis(diphosphate)
Di-trans,poly-cis-undecaprenyl phosphate + Uridine diphosphate-N-acetylglucosamine <=> Undecaprenyl-N-acetyl-alpha-D-glucosaminyl-pyrophosphate + Uridine 5'-monophosphate
Hydrogen ion + Glucose 1-phosphate + Uridine triphosphate => UDP-Glucose + Pyrophosphate
b-D-Glucose + a ubiquinone => Gluconolactone + a ubiquinol
b-D-Glucose + Adenosine triphosphate => Hydrogen ion + Glucose 6-phosphate + ADP
NAD(P)+ + Gluconic acid <=> NAD(P)H + 5-Keto-D-gluconate + Hydrogen ion
Adenosine triphosphate + Gluconic acid => Hydrogen ion + ADP + 6-Phosphogluconic acid
α-D-glucose 6-phosphate <=> Glucose 6-phosphate
Hydrogen peroxide + Glutathione => Glutathione disulfide + Water
L-Cysteine + L-Glutamate + Adenosine triphosphate => Hydrogen ion + gamma-Glutamylcysteine + Phosphate + ADP
a 1,4-α-D-glucan + ADP-Glucose <=> ADP + a 1,4-α-D-glucan
a glycerophosphodiester + Water => an alcohol + Glycerol 3-phosphate + Hydrogen ion
Glycolic acid + NADP <= Hydrogen ion + NADPH + Glyoxylic acid
Ammonia + Inosinic acid + NADP <= Hydrogen ion + Guanosine monophosphate + NADPH (R01134)
Water + L-Glutamine + Xanthylic acid + Adenosine triphosphate => Hydrogen ion + L-Glutamate + Guanosine monophosphate + Pyrophosphate + Adenosine monophosphate (R01231)
Adenosine triphosphate + Xanthylic acid + Ammonia => Hydrogen ion + Adenosine monophosphate + Pyrophosphate + Guanosine monophosphate (R01230)
Water + Phosphoglycolic acid => Glycolic acid + Phosphate (R01334)
3-Dehydro-shikimate + Hydrogen ion + NADPH <=> NADP + Shikimic acid (R02413; PMID 21988831)
Guanosine triphosphate + Adenosine triphosphate => Guanosine 3'-diphosphate 5'-triphosphate + Adenosine monophosphate
Water + Guanine => Ammonia + Xanthine
Guanosine diphosphate + Water => Hydrogen ion + Guanosine monophosphate + Phosphate
Adenosine triphosphate + Coenzyme A + Dodecanoate (N-C12:0) + Hydrogen ion => Adenosine monophosphate + Lauroyl-CoA + Hydrogen ion + Pyrophosphate (PMID 21988831)
Coproporphyrinogen III + S-Adenosylmethionine => Protoporphyrinogen IX + Carbon dioxide + L-Methionine + 5'-Deoxyadenosine
Adenosine triphosphate + Coenzyme A + Hydrogen ion + Palmitic acid => Adenosine monophosphate + Hydrogen ion + Palmityl-CoA + Pyrophosphate (R01280; PMID 21988831)
Phosphoribosyl-AMP + Water => PhosphoribosylformiminoAICAR-phosphate (R04037)
Phosphoribosyl-ATP + Water => Hydrogen ion + Phosphoribosyl-AMP + Pyrophosphate (R04035)
L-Homocysteine + 5-Methyltetrahydropteroyltri-L-glutamic acid => L-Methionine + tetrahydropteroyl tri-L-glutamate
Adenosine triphosphate + Coenzyme A + Hydrogen ion + Octadecanoate (N-C18:0) => Adenosine monophosphate + Hydrogen ion + Pyrophosphate + Stearoyl-CoA (PMID 21988831)
Ammonia + Water + an oxidized electron acceptor <= a reduced electron acceptor + hydroxylamine
Hydrogen ion + 1-(2-Carboxyphenylamino)-1'-deoxy-D-ribulose 5'-phosphate => Indoleglycerol phosphate + Carbon dioxide + Water
Water + NAD + Inosinic acid => Hydrogen ion + NADH + Xanthylic acid (R01130)
Adenosine triphosphate + Coenzyme A + Hydrogen ion + tetradecanoate (n-C14:0) => Adenosine monophosphate + Hydrogen ion + Pyrophosphate + Tetradecanoyl-CoA (PMID 21988831)
Inosine + Water => D-ribose + Hypoxanthine